4'-O-glucosyl-5-O-methylvisamminol
Rattus norvegicus, Comparative Toxicogenomics Database, MeSH C000596311

Effects on cell and tissue processes:
- 4'-O-glucosyl-5-O-methylvisamminol results in decreased beta-N-acetylhexosaminidase activity, in Granulocytes (PMID 34415362)
- 4'-O-glucosyl-5-O-methylvisamminol results in increased negative regulation of calcium ion import, in Granulocytes (PMID 34415362)
